SEED subsystem: At3g21300

Hypothesis: General function for At3g21300 is known: RNA methyltransferase, TrmA family. But observations made in this Subsystem may help determine a more specific functional role for this family. Namely, At3g21300 homologs in many different prokaryotic genomes cluster with many different (!) tRNA synthetases, and with tRNA amidotransferases. At2g28450, a distant paralog of At3g21300 (but NOT At3g21300) displays similarity to eukaryotic putative tRNA (uracil-5-)-methyltransferases (e.g human proteins TRMT2A, TRMT2B)

Observations:

1. Homologs of At3g21300 are widely (but not ubiquitously) distributed in Prokaria: they occur in about half of analyzed genomes (~400 out of 860), including the following taxa: Firmicutes, Chlamydiae, cyanobacteria, Gammaproteobacteria, Thermotogae, etc.

2. In many of these prokaryotic genomes the corresponding genes are co-localized with different tRNA synthetases and with Glutamyl-tRNA(Gln) or Aspartyl-tRNA(Asn) tRNA amidotransferases. Only a portion of gene families, involved in conserved gene clustering with the At3g21300 family are encoded in this Subsystem. The majority are captured in MetaSubsystems: At3g21300_Meta1 and At3g21300_Meta2

3. Eukaryotes homologs of At3g21300 are far more distant (e-30 or worse) than prokaryotic ones (best at e-90). A rather distant yeast homolog (e-25, YKR056W, TRM2) was characterized: it catalyzes the formation of 5-methyl-uridine at position 54 (M-5-U54) in all tRNAs; and may also have a role in tRNA stabilization or maturation (PubMed: 10864043, 12003492).
Note: a distant paralog of At3g21300 is present in the Arabidopsis genome: At2g28450. Unlike At3g21300, it displays similarity to eukaryotic putative tRNA (uracil-5-)-methyltransferases (e.g human proteins TRMT2A, TRMT2B)

4. In Arabidopsis At3g21300 is co-expressed with tRNA synthetase class II (D, K and N) family protein At4g33760, indicating that in plants itís specific function might be similar to that of bacterial homologs.

5. In Arabidopsis At3g21300 is targeted to both, chloroplast and mitochondrion (Pubmed:16251277). At2g28450 is predicted to be targeted to cytoplasm